Ortholog: lumican
KEGG ortholog K08122
Symbol: LUM

Pathways:
* Proteoglycans in cancer (map05205)

Functional classification:
* KEGG Orthology (KO) > Brite Hierarchies > Protein families: signaling and cellular processes > Proteoglycans
* Proteoglycans > Extracellular matrix (ECM) proteoglycans > Small leucine-rich proteoglycan (SLRP) family > class II

Genes in model organisms:
* Homo sapiens (human): LUM
* Mus musculus (house mouse): Lum
* Rattus norvegicus (rat): Lum
* Danio rerio (zebrafish): lum

References:
* Grover J et al. The human lumican gene. Organization, chromosomal location, and expression in articular cartilage. J Biol Chem 270:21942-9 (1995) PMID:7665616
* Nikitovic D et al. Lumican regulates osteosarcoma cell adhesion by modulating TGFbeta2 activity. Int J Biochem Cell Biol 43:928-35 (2011) PMID:21421073
